Butylated Hydroxytoluene
Salmo salar, Comparative Toxicogenomics Database, MeSH D002084

Butylated Hydroxytoluene affects the expression of mRNA:
- CYP1A, GSTS1 (PMID 19007167)

Butylated Hydroxytoluene results in increased expression of mRNA:
- AHR2A (PMID 19007167)

Butylated Hydroxytoluene affects the expression of protein:
- CYP3A (PMID 19007167)
